Causal activity model. Organism: Danio rerio.

1. activity of cyp17a1 [mutant phenotype: PMID 30202919]
   is causally upstream of or within, negative effect (-) male sex determination [mutant phenotype: PMID 30202919]
2. activity of cyp17a1 [mutant phenotype: PMID 30202919]
   is causally upstream of or within, positive effect (+) female sex determination [mutant phenotype: PMID 30202919]
Other statements:
- cyp17a1
- female sex determination
- male sex determination
- molecular_function

Gene products: cyp17a1

Model: ZDB-PUB-180913-14 cyp17a1 and sexual determination